Text mining of the figure suggests these Homo sapiens genes: PHGDH, PSAT1, PSPH, SLC1A4, SHMT2, MTHFD2L, HLA-DRB1, MTHFR

Caption: The products of serine, either transported into the cell or synthesized from glucose de novo, contributes to SAM generation in two ways. Under normal culture conditions with sufficient methionine, the serine catabolism products glycine and formyl-THF support SAM synthesis through ATP (pathway 1, in blue). In the absence of methionine, serine becomes the crucial 1C donor for the re-methylation of methionine from homocysteine (pathway 2, in red).
Paper: Reprogramming of Serine, Glycine and One-Carbon Metabolism in Cancer. Albert M. Li, et al. Biochim Biophys Acta Mol Basis Dis. ;1866(10):165841-165841. PMC7442608, F4
Pathway figure: Folate cycle is coupled to the methionine cycle through distinct mechanisms
